DDAH2 (Homo sapiens): relations recorded in Comparative Toxicogenomics Database
This database curates links between chemicals and genes. Its gene-to-gene pairs are inferred by rule, often only because both genes are linked to the same chemical, so the cited papers may not show a direct effect.

DDAH2 catalyses a step that precedes the step catalysed by AGT [PMID 17666345, 32135237]; IFNG [PMID 28242320, 32135237, 34352350]; IL1B [PMID 32135237]; INS [PMID 20960276, 26364587, 32135237]; MPO [PMID 32135237, 34085520]; NOS3 [PMID 20562903, 32135237]; TNF [PMID 32135237, 32613688].
DDAH2 changes the state of AGT [PMID 26111765, 32135237]; ALDH3B1 [PMID 20699116, 32135237]; ATP5PF [PMID 15949477, 32135237]; BCL2 [PMID 17136320, 32135237]; BID [PMID 15126337, 19464277, 23660334, 32135237]; CASP3 [PMID 10222263, 15126337, 19464277, 23660334, 26884717, 32135237]; CASP7 [PMID 10222263, 32135237]; CCL5 [PMID 13678430, 32135237]; CXCL10 [PMID 13678430, 32135237]; CYCS [PMID 10222263, 10356289, 10358093, 32135237]; GUCY1A1 [PMID 32135237]; GUCY1B1 [PMID 32135237]; HPRT1 [PMID 22303861, 28454271, 32135237]; IDO1 [PMID 16834326, 32135237]; IFNG [PMID 13678430, 32135237]; IL10 [PMID 13678430, 32135237]; IL2 [PMID 22429591, 32135237]; IL5 [PMID 13678430, 32135237]; MMP2 [PMID 11929863, 17561096, 32135237]; MT1A [PMID 10548558, 32135237]; NOS3 [PMID 32135237]; PARP1 [PMID 10811113, 15126337, 16024610, 24100277, 32135237]; PRNP [PMID 19697239, 32135237]; PTK2 [PMID 9388267, 9706149, 9755104, 10811113, 10828028, 12606818 and 12 more]; TK1 [PMID 22303861, 28454271, 32135237].
DDAH2 changes the state of TNF [PMID 13678430, 32135237]; TP53 [PMID 17136320, 22886373, 30658077, 32135237].
DDAH2 controls consumption of ethanol [PMID 32135237].
DDAH2 controls expression of CASP3 [PMID 32135237]; VEGFA [PMID 32135237].
DDAH2 controls production of N(omega),N(omega)-dimethyl-L-arginine [PMID 32135237]; malonaldehyde [PMID 32135237]; nitric oxide [PMID 32135237]; reactive oxygen species [PMID 32135237].
DDAH2 has its expression controlled by FGF2 [PMID 37664457]; NOG [PMID 27188386]; TGFB1 [PMID 30165855].
DDAH2 is affected by 17alpha-ethynylestradiol [PMID 26865667]; 17beta-estradiol [PMID 17404688, 22574217, 23373633, 30165855]; 4,4'-sulfonyldiphenol [PMID 34186270]; Enterolactone [PMID 19167446]; L-arginine [PMID 32135237]; Lactic Acid [PMID 30851411]; Resveratrol [PMID 19167446]; Selenium [PMID 19244175]; Tungsten carbide [PMID 18078969]; Vitamin E [PMID 19244175]; actinomycin D [PMID 17977009]; all-trans-retinoic acid [PMID 17218384]; aristolochic acid A [PMID 33212167]; benzo[a]pyrene [PMID 21569818, 27901495, 32234424]; bisphenol A [PMID 31601247, 37567409]; bisphenol F [PMID 34186270]; cadmium dichloride [PMID 24419708, 24527689]; cisplatin [PMID 27392435]; cobalt atom [PMID 18078969]; cobalt dichloride [PMID 19156866, 19376846]; copper(II) sulfate [PMID 19549813]; coumestrol [PMID 19167446]; cyclosporin A [PMID 27989131]; dorsomorphin [PMID 27188386]; doxorubicin [PMID 29803840].
DDAH2 is affected by entinostat [PMID 26272509, 27188386]; formaldehyde [PMID 24140967]; fulvestrant [PMID 31601247]; genistein [PMID 26865667]; iron dextran [PMID 32135237]; ivermectin [PMID 32959892]; lead(II) chloride [PMID 24419708]; nebivolol [PMID 17977009]; nickel sulfate [PMID 22714537]; niclosamide [PMID 36318118]; ozone [PMID 35430440]; progesterone [PMID 17404688]; sodium arsenite [PMID 22714537, 29361514]; sulforaphane [PMID 31838189]; sunitinib [PMID 31533062]; tetramethylpyrazine [PMID 32135237]; trichostatin A [PMID 24935251, 26272509, 27188386]; valproic acid [PMID 23179753, 25979313, 26272509, 27188386]; vorinostat [PMID 27188386].